Reaction catalysed:
- L-phenylalanine + O2 = 2-phenylacetamide + CO2 + H2O
Rhea reactions: L-phenylalanine + O2 = 2-phenylacetamide + CO2 + H2O (RHEA:10712)
Cofactors recorded on its proteins: FAD (1)

Swiss-Prot proteins (1 in 1 organisms):
- Pseudomonas sp: Q5W9R9

This is EC 1.13.12.9, phenylalanine 2-monooxygenase.
Other names: L-phenylalanine oxidase (deaminating and decarboxylating); phenylalanine (deaminating, decarboxylating) oxidase
Class: Oxidoreductases (EC 1.-.-.-) > Acting on single donors with incorporation of molecular oxygen (oxygenases). The oxygen incorporated need not be derived from O2 (EC 1.13.-.-) > With incorporation of one atom of oxygen (internal monooxygenases or internal mixed function oxidases) (EC 1.13.12.-)
Comments:
- The reaction shown above is about 80% of the reaction catalyzed; the remaining 20% is: L-phenylalanine + O2 + H2O = 3-phenylpyruvic acid + NH3 + H2O2, a reaction similar to that of EC 1.4.3.2.
